Evidence for activation of apoptosis in ALS
Catching a killer: Mechanisms of programmed cell death and immune activation in Amyotrophic Lateral Sclerosis. Dylan V Neel, et al. Immunol Rev. ;311(1):130-150. PMC9489610, F3

Studies using in vitro and in vivo approaches have found that ALS-associated proteins (e.g. TDP-43, mSOD1, toxic C9ORF72 dipeptide repeat proteins) and mutations in fused-in-sarcoma (FUS) can cause activation of (A) intrinsic apoptosis in neurons. Intrinsic apoptosis begins with cellular stress that activates pro-apoptotic BH3-only proteins. BH3 only proteins such as BIM and BID, sequester anti-apoptotic BCL-2 proteins and promote oligomerization of pro-apoptotic family members (e.g. BAX) in mitochondrial membrane. Following mitochondrial outer membrane permeabilization (MOMP) mediated by BAX and BAK, cytochrome-c (cyt-c) is released from the intermembrane space into the cytosol. There cyt-c binds and activates Apaf-1, allowing for oligomerization and recruitment of pro-caspase-9 via homotypic CARD-CARD interactions. The apoptosome (cyt-c, Apaf-1, active caspase-9) cleaves executioner caspases to mediate apoptosis. (B) Infiltration of CD8+ T cells into the spinal cord, or mutations in TBK1 can sensitize neurons to extrinsic apoptosis. This mode of cell death is triggered by ligation of a death receptor (TNFR1, Fas, or TRAIL-R1/2), and can lead to apoptosis, necroptosis, or cell survival. Following CD95 ligation (by FasL), CD95 binds FADD using death domains (DD). FADD then recurits caspase-8 via death effector domain (DED) interactions, and assembles a caspase-activation platform called the DISC. This platform leads to caspase-8 activation and thus engages the extrinsic apoptotic pathway. Caspase-8 can also process Bid into t-Bid, which then engages the mitochondrial (intrinsic) pathway of apoptosis. Upon ligation to TNF, TNFR1 recruits the adaptor protein TRADD and RIPK1, which in turn mobilizes additional partners, such as the ubiquitin ligases TRAF2 and cIAP1/2 to form complex I. When RIPK1 is deubiquitinated it allows for release of complex 1, which can then bind FADD and caspase-8 (complex II). This complex can induce apoptosis, or necroptosis in situations where FADD/caspase-8 are inhibited. TBK1 restrains TNFR signaling and downstream RIPK1-dependent apoptosis (RDA). Mutations in TBK1 can lead to loss of this inhibition and enhanced caspase-8 activation.

Possible Homo sapiens genes, matched automatically to the figure's text: BCL2, MCL1, BAD, BID, C9orf72, FUS, BOK, BAX, CASP9, MAX, TBK1, RIPK1, CASP3
